# Sodium-dependent dopamine transporter (SLC6A3, UniProt Q01959)

Organism: Homo sapiens

## Function
Amine transporter. Terminates the action of dopamine by its high affinity sodium-dependent reuptake into presynaptic terminals.

## Transport
Dopamine: Neuron, Extracellular Space => Neuron; Sodium: Neuron, Extracellular Space => Neuron; transporter in Neuron, Cell Membrane